L-valine biosynthesis in Nitrobacter hamburgensis (strain DSM 10229 / NCIMB 13809 / X14)

Class: Amino-acid biosynthesis

Sub-pathway: L-valine from pyruvate
Step 2 of 4: Ketol-acid reductoisomerase (NADP(+)), gene ilvC (Nham_2720), UniProt Q1QJU8, EC 1.1.1.86
  (2R)-2,3-dihydroxy-3-methylbutanoate + NADP(+) = (2S)-2-acetolactate + NADPH + H(+) [RHEA:22068]
  (2R,3R)-2,3-dihydroxy-3-methylpentanoate + NADP(+) = (S)-2-ethyl-2-hydroxy-3-oxobutanoate + NADPH + H(+) [RHEA:13493]
  Cofactors: Mg(2+)
  Function: Involved in the biosynthesis of branched-chain amino acids (BCAA). Catalyzes an alkyl-migration followed by a ketol-acid reduction of (S)-2-acetolactate (S2AL) to yield (R)-2,3-dihydroxy-isovalerate. In the isomerase reaction, S2AL is rearranged via a Mg-dependent methyl migration to produce 3-hydroxy-3-methyl-2-ketobutyrate (HMKB). In the reductase reaction, this 2-ketoacid undergoes a metal-dependent reduction by NADPH to yield (R)-2,3-dihydroxy-isovalerate.
  Evidence for the pathway: by sequence model
Step 3 of 4: Dihydroxy-acid dehydratase, gene ilvD (Nham_0169), UniProt Q1QRS7, EC 4.2.1.9
  (2R)-2,3-dihydroxy-3-methylbutanoate => 3-methyl-2-oxobutanoate + H2O [RHEA:24809]
  (2R,3R)-2,3-dihydroxy-3-methylpentanoate => (S)-3-methyl-2-oxopentanoate + H2O [RHEA:27694]
  Cofactors: [2Fe-2S] cluster, Mg(2+)
  Evidence for the pathway: by sequence model
